Target: ARHGEF7
Organism: Homo sapiens
Identifier: Q14155
Protein name: Rho guanine nucleotide exchange factor 7

Regulation collected from pathway and interaction resources:
1. PAK1 (Serine/threonine-protein kinase PAK 1) activates ARHGEF7 [Adhesome, CA1, Cui2007, DOMINO, HINT, HPRD, InnateDB, IntAct, Lit-BM-17, NetPath, PhosphoPoint, REACH, SPIKE, Sparser, Wang, iPTMnet; PMID 10592173, 11096073, 11157752, 16101281, 16407834, 16492808, 16628223, 17392278, 20936779, 9659915, 9726964, 29997244, 33961781, 35271311, 10330411, 32814053, 23455922, 25472536]
2. GIT1 (ARF GTPase-activating protein GIT1) activates ARHGEF7 [Adhesome, CA1, Cui2007, HINT, HPRD, IntAct, Lit-BM-17, SPIKE, Wang; PMID 10428811, 10592173, 10896954, 12473661, 12695502, 16628223, 16787945, 21295525, 15082779, 33961781, 35271311]
3. RAC1 (Ras-related C3 botulinum toxin substrate 1) activates ARHGEF7 [Adhesome, HINT, HPRD, InnateDB, IntAct, SPIKE; PMID 10592173, 11309380, 14557270, 16492808, 18684957, 24792722, 9659915, 25150978]
4. PAK2 (Serine/threonine-protein kinase PAK 2) activates ARHGEF7 [DOMINO, HINT, HPRD, IntAct, Lit-BM-17, PhosphoPoint, SPIKE, Wang; PMID 16374509, 16787945, 33961781, 35271311, 12226077, 26496610]
5. CBL (E3 ubiquitin-protein ligase CBL) activates ARHGEF7 [Adhesome, DOMINO, HINT, Lit-BM-17, Wang; PMID 12935897, 14505571, 16407834, 22588125, 23175185]
6. CDC42 (Cell division control protein 42 homolog) activates ARHGEF7 [HINT, HPRD, IntAct, SPIKE, Wang; PMID 14505571, 16983070, 25150978, 31478661, 15649357]
7. CAMK1 (Calcium/calmodulin-dependent protein kinase type 1) acts on ARHGEF7 [REACH, Sparser, dbPTM, iPTMnet; PMID 18184567, 19896363, 20543890, 18669648]
8. LRRK2 (Leucine-rich repeat serine/threonine-protein kinase 2) activates ARHGEF7 [HINT, IntAct, SIGNOR, iPTMnet; PMID 21048939, 25500533]
9. PAK3 (Serine/threonine-protein kinase PAK 3) activates ARHGEF7 [BioGRID, HINT, HPRD, PhosphoPoint, Wang; PMID 9726964, 35271311]
10. SRC (Proto-oncogene tyrosine-protein kinase Src) activates ARHGEF7 [PhosphoSite, Wang; PMID 20375009, 34582006]
11. ARHGEF12 (Rho guanine nucleotide exchange factor 12) inhibits ARHGEF7 [Adhesome; PMID 10592173]
12. CASK (Peripheral plasma membrane protein CASK) acts on ARHGEF7 [DOMINO, PhosphoPoint, SPIKE; PMID 15975580]
13. MYC (Myc proto-oncogene protein) inhibits ARHGEF7 [SPIKE; PMID 17093053]
14. PRKCG (Protein kinase C gamma type) activates ARHGEF7 [PhosphoSite, REACH, SIGNOR, iPTMnet; PMID 25009260]
15. SHANK1 (SH3 and multiple ankyrin repeat domains protein 1) activates ARHGEF7 [CA1, Cui2007, HPRD, Lit-BM-17, Wang; PMID 12626503]
16. TGFBR2 (TGF-beta receptor type-2) acts on ARHGEF7 [HPRD, PhosphoPoint; PMID 15761153]
17. Signalling regulators without a cited paper, each activates ARHGEF7: CREBBP, HIF1A [Cui2007, Wang]; FGF2, FYN, PAK5, PAK6, PTK2, YES1 [Wang]; PAK4 [KEGG, Wang]
18. Signalling regulators without a cited paper, each inhibits ARHGEF7: MAPK14 [Cui2007, Wang]
19. Signalling regulators without a cited paper, each acts on ARHGEF7: PRKACA, PRKX, PRKY [HPRD, PhosphoSite, phosphoELM]
20. Signalling regulators without a cited paper, each activates (majority of sources) or inhibits ARHGEF7: SOS2 [Cui2007, Wang]
21. AR (Androgen receptor) regulates transcription of ARHGEF7 [HTRIdb; PMID 20610535]
22. FOXP3 (Forkhead box protein P3) regulates transcription of ARHGEF7 [HTRIdb; PMID 20554955]
23. TP53 (Cellular tumor antigen p53) induces transcription of ARHGEF7 [ORegAnno, DoRothEA confidence D; PMID 15843459]
24. Phosphorylation at Thr164 by LRRK2 [SIGNOR; PMID 21048939]
25. Phosphorylation at Tyr442 by SRC [PhosphoSite]
26. Phosphorylation at Ser518 by PRKCG [PhosphoSite, REACH, SIGNOR; PMID 25009260]
27. Phosphorylation at Tyr620 by SRC [PhosphoSite]
28. Binding partners, no direction known: ADAM15 [DOMINO, HPRD, SPIKE; PMID 16374509]; ARHGEF6 [Adhesome, HINT, HPRD; PMID 12499396, 15306850, 33961781, 35271311]; ARHGEF7 [HINT, NetPath; PMID 15212761, 28235806, 11157752]; CBLB [DOMINO, HINT, HPRD, LMPID, Lit-BM-17, SPIKE; PMID 12935897, 16228008, 12874286]; CD244 [HPRD, SPIKE; PMID 16983070]; EGFR [HINT, Lit-BM-17; PMID 24658140, 25402006]; GIT2 [Adhesome, HINT, HPRD, IntAct, NetPath, SPIKE, Wang; PMID 10428811, 10896954, 11157752, 16628223, 21295525, 15212761, 33961781, 35271311]; HSPB1 [Adhesome, Lit-BM-17; PMID 25277244]; ITCH [HINT, Lit-BM-17; PMID 17652093, 26613292, 28235806]; NCK1 [HPRD, Wang; PMID 10330411, 14559906]; NCK2 [Adhesome, HINT, Wang; PMID 26186194, 33961781, 35271311]; PARVB [Adhesome, Wang; PMID 18325335, 24035453]; PPM1F [Adhesome, HPRD, Wang; PMID 11864573]; PXN [Adhesome, HPRD, SPIKE; PMID 10330411, 12153727, 103304]; SCRIB [BioGRID, DOMINO, HINT, HPRD, IntAct, Lit-BM-17, SPIKE; PMID 24550280, 15975580, 19555689, 19041750, 21132015, 33961781, 35271311, 15182672, 20660256]; SCRIB [BioGRID, DOMINO, HINT, HPRD, IntAct, Lit-BM-17, SPIKE; PMID 24550280, 15975580, 19555689, 19041750, 21132015, 33961781, 35271311, 15182672, 20660256]; SH2D1A [DOMINO, HINT, HPRD, Lit-BM-17, SPIKE; PMID 16983070]; SHANK2 [BioGRID, HPRD; PMID 32661924, 12626503]; SHC1 [Adhesome, InnateDB; PMID 18385518]; TUBB3 [HPRD, SPIKE; PMID 16169070, 17145710]; YWHAG [DOMINO, HINT, HPRD, IntAct, SPIKE; PMID 15324660, 17353931, 33961781, 35271311, 17145710]

Intercellular roles and location: intracellular
NetPath pathways: Epidermal growth factor receptor (EGFR); T Cell Receptor (TCR); Thyroid-stimulating hormone (TSH)